Organism: Homo sapiens
Specific function: Transcriptional activator which regulates endothelin-1 gene expression in endothelial cells. Binds to the consensus sequence 5'-AGATAG-3'.
Domains: GATA (PF00320)

Gene Ontology
Biological process: definitive hemopoiesis; cell maturation; cell fate determination; cell differentiation in hindbrain; negative regulation of endothelial cell apoptotic process; positive regulation of blood vessel endothelial cell proliferation involved in sprouting angiogenesis; positive regulation of pri-miRNA transcription by RNA polymerase II; positive regulation of phagocytosis; commitment of neuronal cell to specific neuron type in forebrain; phagocytosis; positive regulation of erythrocyte differentiation; urogenital system development; positive regulation of mast cell degranulation; positive regulation of cell migration involved in sprouting angiogenesis; negative regulation of gene expression; response to lipid; negative regulation of neural precursor cell proliferation; regulation of histone acetylation; ventral spinal cord interneuron differentiation; semicircular canal development; regulation of primitive erythrocyte differentiation; positive regulation of blood vessel endothelial cell migration; regulation of hematopoietic stem cell differentiation; regulation of forebrain neuron differentiation; positive regulation of phagocytosis, engulfment; positive regulation of megakaryocyte differentiation; negative regulation of macrophage differentiation; negative regulation of fat cell proliferation; GABAergic neuron differentiation; eosinophil fate commitment; embryonic placenta development; vascular wound healing; neuron migration; positive regulation of gene expression; negative regulation of transcription from RNA polymerase II promoter; blood coagulation; cochlea development; pituitary gland development; elevation of cytosolic calcium ion concentration; positive regulation of angiogenesis; regulation of transcription from RNA polymerase II promoter; inner ear morphogenesis; positive regulation of transcription from RNA polymerase II promoter; central nervous system neuron development; negative regulation of Notch signaling pathway; somatic stem cell maintenance; homeostasis of number of cells within a tissue; positive regulation of neuron differentiation; negative regulation of fat cell differentiation; cell fate commitment
Cellular component: cytoplasm; nucleus; nucleoplasm; transcription factor complex
Molecular function: DNA-binding transcription activator activity, RNA polymerase II-specific; DNA-binding transcription factor activity, RNA polymerase II-specific; transcription factor binding; chromatin binding; RNA polymerase II core promoter proximal region sequence-specific DNA binding; zinc ion binding; sequence-specific double-stranded DNA binding; C2H2 zinc finger domain binding; sequence-specific DNA binding transcription factor activity

References
PMID 14702039, PMID 15489334, PMID 16641997, PMID 23186163, PMID 28112733, PMID 1714909, PMID 1370462, PMID 23887938, PMID 24129315, PMID 21670465, PMID 21892158, PMID 21892162

Protein: Endothelial transcription factor GATA-2 (gene GATA2, UniProt P23769, HMDBP13411); also called GATA-binding protein 2